Complex: cGMP kinase signaling complex (IP3RI, IRAG, cGKI-beta, alpha-actin, calponin H1, PLN, RhoA)
Species: Bos taurus
Database: CORUM
Description: The results suggest that PLB may have additional functions to regulate the activity of the Calcium-transporting ATPase SERCA II.
Functions: protein phosphorylation; protein dephosphorylation; protein autophosphorylation; cation transmembrane transporter activity; cation transport; cAMP-mediated signaling; cellular metal ion homeostasis; smooth muscle contraction; endoplasmic reticulum; cGMP-mediated signaling; calcium ion transport; inositol 1,4,5-trisphosphate-sensitive calcium-release channel activity; cellular calcium ion homeostasis
Cell line: smooth muscle membranes
Purification: coimmunoprecipitation; mass spectrometry studies of complexes
Reference: PMID 12480535

Subunits (7):
- ITPR1 (inositol 1,4,5-trisphosphate receptor type 1): Inositol 1,4,5-trisphosphate receptor type 1
- CNN1 (calponin 1): Calponin-1
- RHOA (ras homolog family member A): Transforming protein RhoA
- ACTA2 (actin alpha 2, smooth muscle): Actin, aortic smooth muscle
- PRKG1 (protein kinase cGMP-dependent 1): cGMP-dependent protein kinase 1
- IRAG1 (inositol 1,4,5-triphosphate receptor associated 1): Protein MRVI1
- PLN (phospholamban): Cardiac phospholamban
